Reaction: UDP-D-galactose + myo-Inositol <=> UDP + Galactinol
KEGG reaction R06214

Equation:
UDP-D-galactose + myo-Inositol <=> UDP + Galactinol

Compounds:
- myo-Inositol (C00137, C6H12O6)

Enzymes:
- inositol 3-alpha-galactosyltransferase (EC 2.4.1.123)

Orthologs:
- inositol 3-alpha-galactosyltransferase (GOLS, K18819): Arabidopsis GolS3, GolS2, GolS7, GolS4, GolS1, GolS6, GolS5, GolS10

Comment:
- Same as: R01192
